MNXR133758: acid phosphatase

Reaction: 2'-Deoxycytidine 3'-phosphate (MNXM165573) + H2O (WATER) = 2'-deoxycytidine (MNXM704) + phosphate (MNXM9)
Not balanced or not checked.
EC numbers: 3.1.3.2 (acid phosphatase)

The same reaction in each source database:
- SABIO-RK 8206: H2O + 2'-Deoxycytidine 3'-phosphate = Phosphate + 2'-Deoxycytidine
